Cliques or near cliques from the cancer pathway related network Gp
Integrating Diverse Information to Gain More Insight into Microarray Analysis. Raja Loganantharaj, et al. J Biomed Biotechnol. 2009;2009:648987. PMC2761008, Figure 3

The cliques or near cliques from the cancer pathway related network Gp. The up-and downregulated genes are shown in red and green, respectively.

Candidate Homo sapiens genes, from OCR of the figure and alias matching: BCL2L1, RPL31, DDX56, LRP1, BID, RPL35A, TGFB1, RBL2, CDC7, TGFB2, ATM, THBS1, FN1, MCM3, CSTB, ID2, CDK2, BGLAP, MYLK, ID4, CCNB2, SYNJ2, CTSD, XRCC6, CTSB, ACTG2, SMAD2, FOS, CST3, SKIL, CTTN, GRB2, RUNX2
